MNXR118774: Acyl Coenzyme A Oxidase

Reaction: (5Z)-tetradecenoyl-CoA (MNXM1101197) + O2 (MNXM735438) = H2O2 (MNXM732620) + (2E,5Z)-tetradecadienoyl-CoA (MNXM741789)
Mass and charge balanced.
Compounds:
- (5Z)-tetradecenoyl-CoA (MNXM1101197; chebi:84650), C35H56N7O17P3S, charge -4, SMILES CCCCCCCC/C=C\CCCC(=O)SCCNC(=O)CCNC(=O)[C@H](O)C(C)(C)COP(=O)([O-])OP(=O)([O-])OC[C@H]1O[C@@H](N2C=NC3=C2N=CN=C3N)[C@H](O)[C@@H]1OP(=O)([O-])[O-]
- O2 (MNXM735438; chebi:15379), O2, charge 0, SMILES O=O
- H2O2 (MNXM732620; chebi:16240), H2O2, charge 0, SMILES [H]OO[H]
- (2E,5Z)-tetradecadienoyl-CoA (MNXM741789; chebi:87701), C35H54N7O17P3S, charge -4, SMILES CCCCCCCC/C=C\C/C=C/C(=O)SCCNC(=O)CCNC(=O)[C@H](O)C(C)(C)COP(=O)([O-])OP(=O)([O-])OC[C@H]1O[C@@H](N2C=NC3=C2N=CN=C3N)[C@H](O)[C@@H]1OP(=O)([O-])[O-]
EC numbers: 1.3.3.6 (acyl-CoA oxidase)

The same reaction in each source database:
- BiGG HMR_3350 (Acyl Coenzyme A Oxidase): Hydrogen peroxide + Trans,Cis-Myristo-2,5-Dienoyl Coenzyme A = O2 O2 + 5Z-Tetradecenoyl Coenzyme A
- MetaCyc RXN-14576: (5Z)-tetradecenoyl-CoA + dioxygen => (2E,5Z)-tetradec-2,5-enoyl-CoA + hydrogen peroxide
- ModelSEED rxn43375: O2 + (5Z)-tetradec-5-enoyl-CoA = H2O2 + 2-trans,5-cis-tetradecadienoyl-CoA
- VMH HMR_3350: O2 + 5Z-tetradecenoyl-CoA => Hydrogen peroxide + Trans,Cis-Myristo-2,5-Dienoyl Coenzyme A
